# Q8BXS2
Organism: Mus musculus

Receptors in cell-cell communication lists:
1. B1AWN9: listed by OmniPath ligrecextra; PMID 11094155
2. Tnfrsf12a (Tumor necrosis factor receptor superfamily member 12A): listed by OmniPath ligrecextra; stimulation; PMID 12529173, 11728344, 16189514, 23438059, 16526941, 12787562, 11239407, 23750247
3. Tnfrsf8 (Tumor necrosis factor receptor superfamily member 8): listed by OmniPath ligrecextra; PMID 32196115